Data on one enzyme class from the literature (BRENDA) (part 2 of 2)
Natural substrates and products in Pseudomonas putida: taurine + 2-oxoglutarate + O2 -> sulfite + aminoacetaldehyde + succinate + CO2 [Knauer 2012]
Substrates and products in Pseudomonas putida: hexyl sulfate + 2-oxoglutarate + O2 -> hexanal + sulfite + succinate + CO2 [Kahnert 2000]; the AtsK enzyme is not involved in the utilization of taurine as a sulfur source [Kahnert 2000]
Metals and ions in Pseudomonas putida: Fe2+ (required for activity, highest activity in the presence of 0.1 mM) [Kahnert 2000]; Ni2+, Co2+, Mn2+, Cu2+, Zn2+, Mg2+, and Ca2+ have no stimulatory effect [Kahnert 2000]; Fe2+ (dependent on, mononuclear non-heme iron center, binding structure and kinetics, spectral analysis, overview) [Knauer 2012]
Activators (+) in Pseudomonas putida: 2-oxoglutarate (required for activity) [Kahnert 2000]; ascorbate (3fold increase of activity at 0.2 mM) [Kahnert 2000]
Inhibitors (-) in Pseudomonas putida: EDTA (0.1 mM EDTA abolishes activity completely) [Kahnert 2000]; no reduction in enzyme activity is observed for sulfate concentrations up to 10 mM [Kahnert 2000]; nonyl sulfate (inhibits at concentrations between 1 and 10 mM) [Kahnert 2000]; SDS (inhibits at concentrations between 1 and 10 mM) [Kahnert 2000]
kcat in Pseudomonas putida: real-time NMR spectra to follow enzymatic turnover [Knauer 2012]
Specific activity in Pseudomonas putida: 8.11 µmol/min/mg (purified enzyme, pH and temperature not specified in the publication) [Knauer 2012]
Function in Pseudomonas putida: metal-to-ligand charge-transfer transition involving the 2-oxoglutarate ligand with a six-coordinate metal center. Taurine does not coordinate the Fe(II) ion, but binds in its close vicinity, leading to loss of the coordinating water molecule. This change of the six-coordinate to five-coordinate Fe(II) center causes a small perturbation of the absorption spectrum [Knauer 2012]
Subunits in Pseudomonas putida: homotetramer (4 * 32000, SDS-PAGE) [Kahnert 2000]; homotetramer (4 * 30250, gel filtration) [Kahnert 2000]; topology of an apo-TauDPp monomer,overview [Knauer 2012]; tetramer (4 * 31000, about, sequence calculation, TauDPp is a tetramer in solution and in the crystals) [Knauer 2012]
Molecular weight in Pseudomonas putida: 30250 Da (4 * 30250, gel filtration) [Kahnert 2000]; 32000 Da (4 * 32000, SDS-PAGE) [Kahnert 2000]; 121000 Da (gel filtration) [Kahnert 2000]; 31000 Da (4 * 31000, about, sequence calculation, TauDPp is a tetramer in solution and in the crystals) [Knauer 2012]; 112000 Da (gel filtration) [Knauer 2012]; 120000 Da (sedimentation velocity analytical ultracentrifugation) [Knauer 2012]
pH optimum in Pseudomonas putida: 7 (in Tris-acetate buffer) [Kahnert 2000]
Crystal structure in Pseudomonas putida: three crystal structures of the apo form, vapor diffusion techniques, protein solution contains 1. 27-28 m/ml TauDPp in 25 mM Tris-HCl, pH 7.7, or 2. 21 mg/ml TauDPp in 25 mM Tris-HCl pH 7.7, containing 10 mM taurine, 0.1 M (NH4)2SO4 and 20% v?v glycerol, mixed with reservoir solution containing 1. 15% w?v PEG 1000, 40% v?v PEG 400, 0.15 M NaK phosphate, and 0.1 M imidazole chloride, pH 6.5, or 2. 20% w?v PEG 5000 monomethyl ether, 0.1 M Bis-Tris-HCl, pH 6.5, X-ray diffraction structure determination and analysis at 1.85-2.6 A resolution [Knauer 2012]
Cloning in Pseudomonas putida: expressed in Escherichia coli BL21(DE3) cells [Kahnert 2000]; expression of TauD in Escherichia coli strains BL21(DE3) and Rosetta Blue(DE3) [Knauer 2012]
Purification in Pseudomonas putida: Resource-Q anion-exchange column chromatography and Superdex 200 gel filtration [Kahnert 2000]
Substrates and products in Bacteria: O2 + 2-oxoglutarate + taurine -> ? (assay at pH 6.2, 30°C) [Mirica 2008]
kcat/KM in Bacteria: 1.01 mM-1 s-1 for O2 [Mirica 2008]
pH optimum in Bacteria: 6.2 (assay at) [Mirica 2008]
Temperature optimum in Bacteria: 30 °C (assay at) [Mirica 2008]
Substrates and products in Homo sapiens: taurine + 2-oxoglutarate + O2 -> succinate + CO2 + 2-aminoethanal + sulfite [de Visser 2009]
Function in Homo sapiens: physiological function (cysteine metabolism) [de Visser 2009]
Natural substrates and products in Escherichia coli K12: taurine + 2-oxoglutarate + O2 -> sulfite + aminoacetaldehyde + succinate + CO2 [Davis 2019, Ali 2022, John 2019a, John 2019b]
Substrates and products in Escherichia coli K12: taurine + 2-oxoglutarate + O2 -> sulfite + aminoacetaldehyde + succinate + CO2 (calculations using large cluster models that include key hydrogen bonding interactions in the substrate binding pocket and His70 protonated reproduce experimental rates and selectivity excellently and give a dominant C1-hydroxylation channel leading to R-1-hydroxytaurine products. This is triggered by charged active site residues including a protonated His70 group) [Ali 2022]; taurine + 2-oxoglutarate + O2 -> sulfite + aminoacetaldehyde + succinate + CO2 (the nonheme active site of TauD provides a flexible environment that allows the enzyme to modulate its redox potential reversibly by up to 0.5 V. All three amino acid ligands of the iron center (H99, D101, and H255) are intricately involved in the redox-linked structural rearrangement that also affects the protein backbone) [John 2019a]
Substrates and products in Pseudomonas putida S-313: hexyl sulfate + 2-oxoglutarate + O2 -> hexanal + sulfite + succinate + CO2 [Kahnert 2000]; the AtsK enzyme is not involved in the utilization of taurine as a sulfur source [Kahnert 2000]
Natural substrates and products in Pseudomonas putida KT 2240: taurine + 2-oxoglutarate + O2 -> sulfite + aminoacetaldehyde + succinate + CO2 [Knauer 2012]

Enzyme: EC 1.14.11.17: taurine dioxygenase.
Protein in Pseudomonas putida: studied in [Kahnert 2000]; tauD (Q88RA3) [Knauer 2012]
Names used in Pseudomonas putida: alpha-ketoglutarate-dependent dioxygenase [Kahnert 2000]; AtsK [Kahnert 2000]; oxygenative alkylsulfatase [Kahnert 2000]; Fe(II)/alpha-ketoglutarate-dependent taurine dioxygenase [Knauer 2012]; TauD [Knauer 2012]
Protein in Bacteria: studied in [Mirica 2008]
Names used in Bacteria: TauD [Mirica 2008]; taurine dioxygenase [Mirica 2008]
Protein in Homo sapiens: studied in [de Visser 2009]
Names used in Homo sapiens: TauD [de Visser 2009]; taurine/alpha-ketoglutarate dioxygenase [de Visser 2009]
Protein in Escherichia coli K12: tauD (P37610) [Davis 2019, Ali 2022, John 2019a, Li 2018, John 2019b]
Protein in Pseudomonas putida S-313: studied in [Kahnert 2000]
Protein in Pseudomonas putida KT 2240: tauD (Q88RA3) [Knauer 2012]

References:
[Kahnert 2000] Kahnert, A.; Kertesz, M.A. Characterization of a sulfur-regulated oxygenative alkylsulfatase from Pseudomonas putida S-313 (2000), J. Biol. Chem., 275, 31661-31667.
[de Visser 2009] de Visser, S. Elucidating enzyme mechanism and intrinsic chemical properties of short-lived intermediates in the catalytic cycles of cysteine dioxygenase and taurine/alpha-ketoglutarate dioxygenase (2009), Coord. Chem. Rev., 253, 754-768.
[Mirica 2008] Mirica, L.M.; McCusker, K.P.; Munos, J.W.; Liu, H.W.; Klinman, J.P. 18O kinetic isotope effects in non-heme iron enzymes: probing the nature of Fe/O2 intermediates (2008), J. Am. Chem. Soc., 130, 8122-8123.
[Knauer 2012] Knauer, S.H.; Hartl-Spiegelhauer, O.; Schwarzinger, S.; Haenzelmann, P.; Dobbek, H. The Fe(II)/alpha-ketoglutarate-dependent taurine dioxygenases from Pseudomonas putida and Escherichia coli are tetramers (2012), FEBS J., 279, 816-831.
[Davis 2019] Davis, K.M.; Altmyer, M.; Martinie, R.J.; Schaperdoth, I.; Krebs, C.; Bollinger, J.M.; Boal, A.K. Structure of a ferryl mimic in the archetypal iron(II)- and 2-(oxo)-glutarate-dependent dioxygenase, TauD (2019), Biochemistry, 58, 4218-4223 .
[Ali 2022] Ali, H.S.; de Visser, S.P. Electrostatic perturbations in the substrate-binding pocket of taurine/alpha-ketoglutarate dioxygenase determine its selectivity (2022), Chemistry, 28, e202104167 .
[John 2019a] John, C.W.; Hausinger, R.P.; Proshlyakov, D.A. Structural origin of the large redox-linked reorganization in the 2-oxoglutarate dependent oxygenase, TauD (2019), J. Am. Chem. Soc., 141, 15318-15326 .
[Li 2018] Li, M.; Henderson, K.L.; Martinez, S.; Hausinger, R.P.; Emerson, J.P. The Irving-Williams series and the 2-His-1-carboxylate facial triad a thermodynamic study of Mn2+, Fe2+, and Co2+ binding to taurine/?-ketoglutarate dioxygenase (TauD) (2018), J. Biol. Inorg. Chem., 23, 785-793.
[John 2019b] John, C.W.; Swain, G.M.; Hausinger, R.P.; Proshlyakov, D.A. Strongly coupled redox-linked conformational switching at the active site of the non-heme iron-dependent dioxygenase, TauD (2019), J. Phys. Chem. B, 123, 7785-7793 .